Organism: Homo sapiens
Source: OmniPath curated transcription factor targets

Targets, with the resources that list them (4):
- ALOX15 (arachidonate 15-lipoxygenase): HTRIdb; PMID 11196700
- CD40 (CD40 molecule): TRRUST; PMID 17031478
- ERBB2 (erb-b2 receptor tyrosine kinase 2): TRRUST; PMID 22899247
- ETS1 (ETS proto-oncogene 1, transcription factor): TRRUST; PMID 19836356

Transcription factor: XRCC5 (X-ray repair cross complementing 5)
